An enzyme

This enzyme is Transferred to 3.4.19.5.
EC 3.4.13.10
Class: Hydrolases > Acting on peptide bonds (peptidases) > Dipeptidases

Comment:
- Transferred entry: beta-aspartyldipeptidase. Now EC 3.4.19.5, beta-aspartyl-peptidase

History:
- EC 3.4.13.10 created 1972, deleted 1992
